homoserine lactone (cpd16660) in ModelSEED biochemistry

Formed in:
- H+ [outside] + homoserine lactone [inside] <=> H+ [inside] + homoserine lactone [third compartment] (rxn12373)
- H2O + N-(3-oxo-dodecanoyl)-L-homoserine lactone <=> H+ + 3-Oxododecanoate + homoserine lactone (rxn13797, EC 3.5.1.97)
- H2O + N-Butyryl-L-homoserine lactone <=> H+ + Butyrate + homoserine lactone (rxn13813, EC 3.5.1.97)
Consumed in:
- H2O + homoserine lactone <=> L-Homoserine (rxn13845)